MTERF4 (MTERF domain containing 2)
Signalling relations curated in SPIKE. Organism: Homo sapiens.

- Interacts with: ATXN1 (Y2H) [PMID 16713569, 17145710]